Pathway: NAD(+) biosynthesis
Organism: Escherichia coli (strain UTI89 / UPEC)

Class: Cofactor biosynthesis

Sub-pathway: NAD(+) from deamido-NAD(+) (ammonia route)
Step 1 of 1: NH(3)-dependent NAD(+) synthetase, gene nadE (UTI89_C1934), UniProt Q1RB54, EC 6.3.1.5
  deamido-NAD(+) + NH4(+) + ATP = AMP + diphosphate + NAD(+) + H(+) [RHEA:21188]
  Evidence for the pathway: by sequence model

Sub-pathway: quinolinate from iminoaspartate
Step 1 of 1: Quinolinate synthase, gene nadA (UTI89_C0747), UniProt Q1REI1, EC 2.5.1.72
  iminosuccinate + dihydroxyacetone phosphate => quinolinate + phosphate + 2 H2O + H(+) [RHEA:25888]
  Cofactors: [4Fe-4S] cluster
  Location: Cytoplasm
  Function: Catalyzes the condensation of iminoaspartate with dihydroxyacetone phosphate to form quinolinate.
  Evidence for the pathway: by sequence model
